Reaction: NAD+ + H2O + Glyoxal <-> NADH + H+ + Glyoxylate (SABIO-RK)
MetaNetX Reaction: MNXR129382

Ovis aries: 2-oxoaldehyde dehydrogenase (NAD+) (EC 1.2.1.23). Source: Alpha-keto aldehyde dehydrogenase, an enzyme that catalyzes the enzymic oxidation of methylglyoxal to pyruvate (PMID 4383524).
  - Glyoxal + NAD+ + H2O => Glyoxylate + NADH + H+; tissue liver; rate law Michaelis-Menten; pH 8.5, 30 °C; concentration(unknown compound) 0.1 mg/ml, concentration(NAD+) 0.00054 M, Km(Glyoxal) 0.0017 M, concentration(Glyoxal) 0.0008 to 0.004 M, Vmax 8.833e-07 mol s^-1 g^-1